Pathway figure: Niche-specific metabolic adaptation in biotrophic and necrotrophic oomycetes is manifested in differential use of nutrients, variation in gene content, and enzyme evolution
Paper: Niche-specific metabolic adaptation in biotrophic and necrotrophic oomycetes is manifested in differential use of nutrients, variation in gene content, and enzyme evolution. Audrey M. V. Ah-Fong, et al. PLoS Pathog. 2019 Apr;15(4):e1007729. PMC6493774, F5
Automatic matches of the figure's words to Homo sapiens gene names (unchecked): SH2B2

Caption: (A) Relative mRNA levels of genes involved in glycerolipid metabolism, starting from the cleavage of a triacylglycerol into glycerol and fatty acids. Enzyme Commission protein 2.3.1.21 is part of the carnitine shuttle that moves cytoplasmic acyl-CoA into the mitochondria. (B) Genes involved in the assimilation of inorganic sulfate. In both panels, the samples in the bar graphs are indicated in the key, and continue the color scheme and sample orders used in . The y-axis in each bar graph represents relative mRNA levels, per-gene normalized to an average of 1.0 for all four samples, as indicated in the key. Indicated in the pathway is each metabolite and the Enzyme Commission (EC) number for each enzyme.
